dennd3b (ZFIN:ZDB-GENE-091230-7)
Organism: Danio rerio
Type: Gene Ontology causal activity model

Annotated activities:
- dennd3b acts causally upstream of or within enteric nervous system development [PMID 28274275]